EC 1.6.3.1: NAD(P)H oxidase (H2O2-forming) (BRENDA) (part 9 of 14)
Application in Mus musculus: medicine (increased oxidative stress in the vasculature of streptozotocin-induced diabetic apoE-deficient mice is linked to changes in endothelial nitric oxide synthase, superoxide dismutase and NADPH oxidase expression) [Ding 2007a]; medicine (induction of superoxide production by doxorubicin is much higher in hearts of wild-type mice than in subunit gp91phox knock-out mice. Superoxide production is similarly induced by addition of NADPH cytochrome P450 reductase) [Deng 2007]; medicine (platelets and leukocytes from high cholesterol-fed mice exhibit elevated generation of reactive oxygen species compared to normal diet mice. Hypercholesterolemia-induced leukocyte recruitment is attenuated in Cu,Zn-superoxide dismutase transgenic, and NAD(P)H oxidase-knockout mice on high cholesterol diet. Platelets from NAD(P)H oxidase-knockout mice on high cholesterol diet exhibit low levels of adhesion comparable to those of wild-type on normal diet. Overexpression of Cu,Zn-superoxide dismutase or, to a lesser extent, NAD(P)H oxidase subunit gp91 deficiency restores arteriolar vasorelaxation responses toward normal diet wild-type levels) [Stokes 2007]; medicine (experimental model of spontaneous intracranial hemorrhage in transgenic mice expressing human renin and human angiotensinogen treated with high-salt diet and Nomega-nitro-L-arginine methyl ester. In these mice, NAD(P)H oxidase activity is significantly increased. Increased enzyme activity preceeds signs of spontaneous intracranial hemorrhage and increases further whith development of intracranial hemorrhage) [Wakisaka 2008]; medicine (neutropjhil NAD(P)H oxidase activation, induced by hemorrhagic shock/resuscitation and as mediated by high-mobility group box HMGB1/TLR4 signaling, is an important mechanism responsible for hemorrhagic shock/resuscitation-mediated inflammation and organ injury after hemorrhage) [Fan 2007]; medicine (pivotal role of myeloid Src family kinases and complement receptor 3 in mounting an effective defense against infection with Streptococcus pneumonia by regulating phagocytosis and NADPH oxidase-dependent superoxide production. Leukocyte recruitment into the cerebrospinal fluid space and bacterial clearance is hampered in mice deficient in all three myeloid Src family kinases during pneumococcal meningitis. The mice develop increased intracranial pressure and a worse clinical outcome with increased neurologic deficits and mortality, compared with wildtype mice. In neutrophils of mice deficient for myeloid Src family kinases p59/61hck, p58c-fgr, and p53/56lyn, phosphorylation of NAD(P)H oxidase subunit p40phox is absent, indicating a defect in enzyme activation) [Paul 2008]
Application in Mus musculus: medicine (N-[2-(4-hydroxy-phenyl)-ethyl]-2-(2, 5-dimethoxy-phenyl)-3-(3-methoxy-4-hydroxy-phenyl)-acrylamide i.e. FLZ, squamosamide derivative. FLZ inhibits the translocation of the cytosolic subunit p47phox to the membrane and thus inhibits the activation of NAD(P)H oxidase. In vivo, FLZ significantly protects against 1-methyl-4-phenyl-1, 2, 3, 6-tetrahydropyridine-induced dopaminergic neuronal loss) [Zhang 2008b]; medicine (neutrophil cytosolic factor 1-deficient mice lacking functional NADPH oxidase are resistant to skin blistering by the passive transfer of antibodies against type VII collagen. Recruitment of granulocytes into the skin is required for tissue injury, as demonstrated by the resistance to experimental blistering of wild-type mice depleted of neutrophils and of CD18-deficient mice. Granulocyte-derived NADPH oxidase is a key molecular effector engaged by pathogenic autoantibodies and provides relevant targets for prevention of tissue damage in granulocyte-mediated autoimmune diseases) [Chiriac 2007]; medicine (induction of sterile hyperinflammation by injection of fungal cell wall preparations in chronic granulomatous disease mouse model. Preparations from Aspergillus fumigatus, Candida albicans, or Saccharomyces cerevisiae cause prolonged and severe skin inflammation, but not preparations from bacteria such as Staphylococcus aureus, Pseudomonas aerginosa, or Escherichia coli. Components most responsible for the inflammatory effect are branched fungal beta-glucans) [Schaeppi 2008]; medicine (treatment of fibroblasts with tumor necrosis factor induces the formation of a signaling complex containing TNF-R1-associated death domain protein TRADD, receptor interacting protein RIP1, NAD(P)H oxidase Nox1, and the small GTPase Rac1. Formation of this complex plays a key role in tumor necrosis factor-induced necrotic cell death) [Kim 2007]; medicine (characterization of mutant V674G. Thyroid glands of mutant mice are goitrous and contain few normal follicles, anterior pituitaries are dysplastic. Serum thyroxine in homozygotes is about one-tenth the level of controls.. the weight of adult mutant mice is approximately half that of littermate controls, and serum IGF-I is reduced. The cochleae of mutant mice exhibit abnormalities characteristic of hypothyroidism, including a delayed formation of the inner sulcus and tunnel of Corti and an abnormally thickened tectorial membrane. Hearing thresholds of adult mutant mice are on average 50-60 decibels above those of controls) [Johnson 2007]
Application in Mus musculus: medicine (inhibition of NAD(P)H oxidase by apocynin in ischemia-induced mice prevents blood-brain barrier damage in the ischemic hemisphere I after reperfusion. In mice deficient in subunit gp91phox, middle cerebral artery occlusion-induced blood-brain barrier disruption and lesion volume in ischemia-induced animals are largely attenuated. Activation of NAD(P)H oxidase promotes cerebral reactive oxygen species formation, which then leads to Rho kinase-mediated endothelial cell contraction and disruption of the blood-brain barrier) [Kahles 2007]; industry (mice lacking the NAD(P)H oxidase gp91phox subunit respond to exposure to single-walled carbon nanotubes with a marked accumulation of polymorphnuclear neutrophils and elevated levels of apoptotic cells in the lungs, production of pro-inflammatory cytokines, decreased production of the anti-inflammatory and pro-fibrotic cytokine, TGF-beta, and significantly lower levels of collagen deposition) [Shvedova 2008]; medicine (mice lacking the NAD(P)H oxidase gp91phox subunit respond to exposure to single-walled carbon nanotubes with a marked accumulation of polymorphnuclear neutrophils and elevated levels of apoptotic cells in the lungs, production of pro-inflammatory cytokines, decreased production of the anti-inflammatory and pro-fibrotic cytokine, TGF-beta, and significantly lower levels of collagen deposition) [Shvedova 2008]; medicine (in obese, diabetic, leptin-receptor deficient db-/db- mice, mRNA levels of enzyme subunits Nox-1, Nox-2, and Nox-4 as well as Nox-2 protein expression are elevated, whereas aortic Cu/Zn superoxide dismutase protein and PPARgamma mRNA levels are reduced) [Hwang 2007]; medicine (as NAD(P)H oxidase activation may have dual actions in diabetes, selective targeting of the deleterious effects of sustained NAD(P)H oxidase activation, such as eNOS uncoupling, mitochondrial dysfunction, and impaired antioxidant gene expression, may prove beneficial in the treatment of diabetes) [Gao 2009]; medicine (NADPH oxidase type 4 is a major source of oxidative stress and an effective therapeutic target in acute stroke) [Kleinschnitz 2010]
Names used in Mus musculus: NADPH oxidase [Banfi 2003, Gao 2009, Matsumoto 2014, Donko 2014, Bermudez 2016]; NOX1 [Banfi 2003]; NOX3 [Banfi 2004b]; superoxide-generating NADPH oxidase [Banfi 2004b]; NOX [Arora 2010, Zhao 2013]; Duox1 (isoform) [Gao 2009]; Duox2 (isoform) [Gao 2009]; NOX1 (isoform) [Gao 2009]; Nox2 (isoform) [Gao 2009, Bermudez 2016]; NOX3 (isoform) [Gao 2009]; Nox4 (isoform) [Gao 2009, Bermudez 2016]; NOX5 (isoform) [Gao 2009]; NAD(P)H oxidase 4 [Ben Mkaddem 2010]; Nox4 [Ben Mkaddem 2010, Bhandarkar 2009, Kleinschnitz 2010, Al-Harbi 2017]; gp91phox (subunit) [Wang 2010]; NOX1 (subunit) [Wang 2010]; Nox2 (subunit) [Wang 2010]; NOX3 (subunit) [Wang 2010]; Nox4 (subunit) [Wang 2010]; p47phox (subunit) [Wang 2010]; p67phox (subunit) [Wang 2010]; NADPH oxidase 4 [Bhandarkar 2009]; NADPH oxidase type 4 [Kleinschnitz 2010]; NOX1 (catalytic subunit) [Matsumoto 2014]; Duox2 [Donko 2014]
Organism in Mus musculus: fed with normal or cholesterol-enriched diet [Wolfort 2008]

Protein in Rattus norvegicus: cell line PC C-13 [De Deken 2002]; Nox3 (Q672K1) [Banfi 2004b]; studied in [Cheranov 2006, Liu 2005, Miller 2005, Jekabsone 2006, Wong 2007a, Orosz 2007, Chen 2007b, Murillo 2007, Campese 2007, Li 2008a, Thallas-Bonke 2008, Matthiesen 2008, Glass 2007, Siragy 2008, Chen 2007c, Sheh 2007, Liu 2007b, Coyoy 2008, Datla 2007b, Cao 2007, Jackson 2008, Szoecs 2007, Qian 2007, Zhang 2008b, Park 2008]; studied in [Zhou 2008, Hachisuka 2008, Anantharam 2007, Chao 2010, Jensen 2009, El-Benna 2010, Pan 2009, Gao 2009, Winiarska 2011, Morgan 2009, Feillet-Coudray 2009, Zhang 2009c, Gupte 2010, Polizio 2009, Gaete 2012, De Blasio 2017, Matsumoto 2014, Cooney 2014]; enzymes xanthine oxidase and xanthine dehydrogenase catalyze NADH oxidation, generating superoxide radicals [Maia 2005]; DAHl salt-sensitive and -resistant rats [Chandramohan 2008]; diabetic hypertensive rats [Benter 2008]; spontaneously hypertensive rats [Sicard 2007, Schlueter 2008, Li 2008b]; obese Zucker rats [Riazi 2007]; transgenic rats harboring the mouse renin transgene and exhibiting elevated tissue angiotensin II levels [Wei 2007]; newborn rats [Saito 2007]; Nox4 (Q924V1) [Zhang 2009b]
Natural substrates and products in Rattus norvegicus: NAD(P)H + H+ + O2 -> NAD(P)+ + H2O2 (production of hydrogen peroxide in thyroid gland that is required for thyroid hormone synthesis) [De Deken 2002]; NADPH + H+ + O2 -> NADP+ + H2O2 (NOX3 is a relevant source of reactive oxygen species generation in the cochlear and vestibular systems. NOX3-dependent ROS generation might contribute to hearing loss and balance problems in response to ototoxic drugs) [Banfi 2004b]; NAD(P)H + H+ + O2 -> NAD(P)+ + H2O2 (enzyme is an important factor for the generation of reactive oxygen species in astrocytes, and the reactive oxygen species generated by enzyme play an essential role in astrocyte survival) [Liu 2005]; enzyme-derived reactive oxigen species modulate cerebral vascular tone under physiological conditions [Miller 2005]; NADPH + O2 -> NADP+ + O2- (in pathological conditions where an increase in NADH concentration occurs, the NADH oxidation catalysed by xanthine dehydrogenase may constitute an important pathway for reactive oxygen species-mediated tissue injuries) [Maia 2005]; glucose-mediated down-regulation of protein kinase G-I expression in vascular smooth muscle cells occurs through protein kinase C-dependent activation of NAD(P)H oxidase derived superoxide production, contributing to diabetes-associated vessel dysfunctions [Liu 2007b]; NAD(P)H oxidase/superoxide and RhoA/Rho kinase are involved in the interaction between alpha2-adrenoceptors and angiotensin II on renal vascular resistance by mediating signaling events downstream of the phospholipase C/protein kinase C/c-src pathway [Jackson 2008]; L-carnitine inhibits angiotensin II increased NADPH oxidase activity and intracellular ROS levels in cardiac fibroblasts [Chao 2010]; involvement of reactive oxygen species from NADPH oxidase in cytokine induction of secretory phospholipase A2-IIA in astrocytes [Jensen 2009]; NADPH + H+ + O2 -> NADP+ + H2O2 [Zhang 2009c, De Blasio 2017, Matsumoto 2014, Cooney 2014]
Substrates and products in Rattus norvegicus: NAD(P)H + H+ + O2 -> NAD(P)+ + H2O2 [De Deken 2002]; NADPH + H+ + O2 -> NADP+ + H2O2 [Banfi 2004b, El-Benna 2010, Pan 2009, Gao 2009, Feillet-Coudray 2009, Zhang 2009b, Polizio 2009]; NADPH + O2 -> NADP+ + O2- (reaction catalyzed by xanthine oxidase and xanthine dehydrogenase) [Maia 2005]; NADH + H+ + O2 -> NAD+ + H2O2 [Gao 2009]; NADPH + H+ + O2 -> NADP+ + H2O2 (the active enzyme complex produces O2 radicals, which are converted into superoxide-derived oxidants such as H2O2, hydroxyl radicals, and peroxynitrite) [Winiarska 2011]
Cofactors in Rattus norvegicus: NADPH [Banfi 2004b, Zhang 2009c, De Blasio 2017, Matsumoto 2014, Cooney 2014]; FAD [El-Benna 2010, Pan 2009, Gao 2009, Polizio 2009]; heme [Pan 2009, Gao 2009, Polizio 2009]
Metals and ions in Rattus norvegicus: Ca2+ (regulates enzyme activity) [De Deken 2002]
Activators (+) in Rattus norvegicus: TNF-alpha (activation of enzyme, resulting in an increase in intracellular H2O2 that stimulates Ca2+ sparks and transient Kca currents, leading to a reduction in global concentration of Ca2+ and vasodilation) [Cheranov 2006]; transforming growth factor-beta (up-regulates isoform nox4 and increases the levels of Rac1 protein, a known regulator of both isoforms Nox1 and Nox2, in a transforming growth factor-beta receptor I-dependent manner and mediates activation of the nuclear factor-kappaB pathway. The inhibitors diphenyleneiodonium and apocynin, and SB431542, an inhibitor of the transforming growth factor-beta receptor I, block up-regulation of epidermal growth factor receptor ligands and Akt activation) [Murillo 2007]; lipopolysaccharide (exposure tolipopolysaccharide leads to the demise of motor neurons in a dose- and time-dependent manner, whereas interneurons are impaired relatively mildly. NADPH oxidase is activated upon lipopolysaccharide challenge, and inhibitor apocynin prevents inflammation-mediated toxicity to motor neurons) [Li 2008a]; treatment of animals by oral administration of isoobtusilactone A for two weeks does not result in significant difference between control animals and treated animals with respect to the body weight gain, the body weight ratio of liver, spleen and kidney, haematological and clinical chemistry parameters [Chen 2007c]; nitroglycerin (in vascular smooth muscle cells exposed to nitroglycerin for 6-24 h, NAD(P)H oxidase activity is increased, in spite of isoform nox1 downregulation) [Szoecs 2007]; thrombin (after addition to cell culture, expression of NADPH oxidase subunits p47phox and p67phox occurs, accompanied by up-regulation in the expression of cytosolic enzyme components Rac 1 and p67phox, and the translocation of cytosolic subunits p47phox and p67phox to the membrane. Thrombin-induced reactive oxygen species production, protein oxidation, and loss of cultured hippocampal neurons are partially attenuated by NADPH oxidase inhibition and/or by several antioxidants) [Park 2008]; (+)-(S)-2-(6-methoxynaphthalen-2-yl)propanoic acid (i.e. naproxen, nonsteroidal anti-inflammatory drug. Marked increase in expression of isoforms Nox1, Nox2, Nox4, and p22phox. Up-regulation of NAD(P)H oxidases is associated with increased superoxide content in aorta and heart, which may be prevented by inhibitor apocynin) [Li 2008b]; 2-(2-(2,6-dichlorophenylamino)-phenyl)acetic acid (i.e. diclofenac, nonsteroidal anti-inflammatory drug. Marked increase in expression of isoforms Nox1, Nox2, Nox4, and p22phox. Up-regulation of NAD(P)H oxidases is associated with increased superoxide content in aorta and heart, which may be prevented by inhibitor apocynin) [Li 2008b]
Activators (+) in Rattus norvegicus: 4-(4-methylsulfonylphenyl)-3-phenyl-5H-furan-2-one (i.e. rofecoxib, nonsteroidal anti-inflammatory drug. Moderate increase in expression of isoforms Nox1, Nox2, Nox4, and p22phox. Up-regulation of NAD(P)H oxidases is associated with increased superoxide content in aorta and heart, which may be prevented by inhibitor apocynin) [Li 2008b]; 4-[5-(4-methylphenyl)-3-(trifluoromethyl)pyrazol-1-yl]benzenesulfonamide (i.e. celecoxib, nonsteroidal anti-inflammatory drug. Moderate increase in expression of isoforms Nox1, Nox2, Nox4, and p22phox. Up-regulation of NAD(P)H oxidases is associated with increased superoxide content in aorta and heart, which may be prevented by inhibitor apocynin) [Li 2008b]; angiotensin II (potent stimulator of NAD(P)H oxidase O2- production in the vasculature) [Gao 2009]; depolarization of membrane potential of endothelial cells leads to activation of NAD(P)H oxidase and, consequently, superoxide anion production [Gaete 2012]

References:
[De Deken 2002] De Deken, X.; Wang, D.; Dumont, J.E.; Miot, F. Characterization of ThOX proteins as components of the thyroid H2O2-generating system (2002), Exp. Cell Res., 273, 187-196.
[Banfi 2003] Banfi, B.; Clark, R.A.; Steger, K.; Krause, K.H. Two novel proteins activate superoxide generation by the NADPH oxidase NOX1 (2003), J. Biol. Chem., 278, 3510-3513.
[Banfi 2004b] Banfi, B.; Malgrange, B.; Knisz, J.; Steger, K.; Dubois-Dauphin, M.; Krause, K.H. NOX3, a superoxide-generating NADPH oxidase of the inner ear (2004), J. Biol. Chem., 279, 46065-46072.
[Cheranov 2006] Cheranov, S.Y.; Jaggar, J.H. TNF-alpha dilates cerebral arteries via NAD(P)H oxidase-dependent Ca2+ spark activation (2006), Am. J. Physiol., 290, C964-C971.
[Liu 2005] Liu, Q.; Kang, J.; Zheng, R. NADPH oxidase produces reactive oxygen species and maintains survival of rat astrocytes (2005), Cell Biochem. Funct., 23, 93-100.
[Miller 2005] Miller, A.A.; Drummond, G.R.; Schmidt, H.H.; Sobey, C.G. NADPH oxidase activity and function are profoundly greater in cerebral versus systemic arteries (2005), Circ. Res., 97, 1055-1062.
[Maia 2005] Maia, L.; Vala, A.; Mira, L. NADH oxidase activity of rat liver xanthine dehydrogenase and xanthine oxidase-contribution for damage mechanisms (2005), Free Radic. Res., 39, 979-986.
[Jekabsone 2006] Jekabsone, A.; Mander, P.K.; Tickler, A.; Sharpe, M.; Brown, G.C. Fibrillar beta-amyloid peptide Abeta1-40 activates microglial proliferation via stimulating TNF-alpha release and H2O2 derived from NADPH oxidase: a cell culture study (2006), J. Neuroinflammation, 3, 24.
[Wong 2007a] Wong, K.L.; Wu, K.C.; Wu, R.S.; Chou, Y.H.; Cheng, T.H.; Hong, H.J. Tetramethylpyrazine inhibits angiotensin II-increased NAD(P)H oxidase activity and subsequent proliferation in rat aortic smooth muscle cells (2007), Am. J. Chin. Med., 35, 1021-1035.
[Chandramohan 2008] Chandramohan, G.; Bai, Y.; Norris, K.; Rodriguez-Iturbe, B.; Vaziri, N.D. Effects of dietary salt on intrarenal angiotensin system, NAD(P)H oxidase, COX-2, MCP-1 and PAI-1 expressions and NF-kappaB activity in salt-sensitive and -resistant rat kidneys (2008), Am. J. Nephrol., 28, 158-167.
[Benter 2008] Benter, I.F.; Yousif, M.H.; Dhaunsi, G.S.; Kaur, J.; Chappell, M.C.; Diz, D.I. Angiotensin-(1-7) prevents activation of NADPH oxidase and renal vascular dysfunction in diabetic hypertensive rats (2008), Am. J. Nephrol., 28, 25-33.
[Orosz 2007] Orosz, Z.; Csiszar, A.; Labinskyy, N.; Smith, K.; Kaminski, P.M.; Ferdinandy, P.; Wolin, M.S.; Rivera, A.; Ungvari, Z. Cigarette smoke-induced proinflammatory alterations in the endothelial phenotype: role of NAD(P)H oxidase activation (2007), Am. J. Physiol. Heart Circ. Physiol., 292, H130-H139.
[Wolfort 2008] Wolfort, R.M.; Stokes, K.Y.; Granger, D.N. CD4+ T lymphocytes mediate hypercholesterolemia-induced endothelial dysfunction via a NAD(P)H oxidase-dependent mechanism (2008), Am. J. Physiol. Heart Circ. Physiol., 294, H2619-H2626.
[Chen 2007b] Chen, P.; Guo, A.M.; Edwards, P.A.; Trick, G.; Scicli, A.G. Role of NADPH oxidase and ANG II in diabetes-induced retinal leukostasis (2007), Am. J. Physiol. Regul. Integr. Comp. Physiol., 293, R1619-R1629.
[Murillo 2007] Murillo, M.M.; Carmona-Cuenca, I.; Del Castillo, G.; Ortiz, C.; Roncero, C.; Sanchez, A.; Fernandez, M.; Fabregat, I. Activation of NADPH oxidase by transforming growth factor-beta in hepatocytes mediates up-regulation of epidermal growth factor receptor ligands through a nuclear factor-kappaB-dependent mechanism (2007), Biochem. J., 405, 251-259.
[Sicard 2007] Sicard, P.; Acar, N.; Gregoire, S.; Lauzier, B.; Bron, A.M.; Creuzot-Garcher, C.; Bretillon, L.; Vergely, C.; Rochette, L. Influence of rosuvastatin on the NAD(P)H oxidase activity in the retina and electroretinographic response of spontaneously hypertensive rats (2007), Br. J. Pharmacol., 151, 979-986.
[Campese 2007] Campese, V.M.; Sindhu, R.K.; Ye, S.; Bai, Y.; Vaziri, N.D.; Jabbari, B. Regional expression of NO synthase, NAD(P)H oxidase and superoxide dismutase in the rat brain (2007), Brain Res., 1134, 27-32.
[Li 2008a] Li, B.; Guo, Y.S.; Sun, M.M.; Dong, H.; Wu, S.Y.; Wu, D.X.; Li, C.Y. The NADPH oxidase is involved in lipopolysaccharide-mediated motor neuron injury (2008), Brain Res., 1226, 199-208.
[Schlueter 2008] Schlueter, T.; Steinbach, A.C.; Steffen, A.; Rettig, R.; Grisk, O. Apocynin-induced vasodilation involves Rho kinase inhibition but not NADPH oxidase inhibition (2008), Cardiovasc. Res., 80, 271-279.
[Thallas-Bonke 2008] Thallas-Bonke, V.; Thorpe, S.R.; Coughlan, M.T.; Fukami, K.; Yap, F.Y.; Sourris, K.C.; Penfold, S.A.; Bach, L.A.; Cooper, M.E.; Forbes, J.M. Inhibition of NADPH oxidase prevents advanced glycation end product-mediated damage in diabetic nephropathy through a protein kinase C-alpha-dependent pathway (2008), Diabetes, 57, 460-469.
[Ding 2007a] Ding, H.; Hashem, M.; Triggle, C. Increased oxidative stress in the streptozotocin-induced diabetic apoE-deficient mouse: changes in expression of NADPH oxidase subunits and eNOS (2007), Eur. J. Pharmacol., 561, 121-128.
[Matthiesen 2008] Matthiesen, S.; Lindemann, D.; Warnken, M.; Juergens, U.R.; Racke, K. Inhibition of NADPH oxidase by apocynin inhibits lipopolysaccharide (LPS) induced up-regulation of arginase in rat alveolar macrophages (2008), Eur. J. Pharmacol., 579, 403-410.
[Glass 2007] Glass, M.J.; Chan, J.; Frys, K.A.; Oselkin, M.; Tarsitano, M.J.; Iadecola, C.; Pickel, V.M. Changes in the subcellular distribution of NADPH oxidase subunit p47phox in dendrites of rat dorsomedial nucleus tractus solitarius neurons in response to chronic administration of hypertensive agents (2007), Exp. Neurol., 205, 383-395.
[Siragy 2008] Siragy, H.M.; Huang, J. Renal (pro)renin receptor upregulation in diabetic rats through enhanced angiotensin AT1 receptor and NADPH oxidase activity (2008), Exp. Physiol., 93, 709-714.
[Chen 2007c] Chen, C.Y.; Liu, T.Z.; Chen, C.H.; Wu, C.C.; Cheng, J.T.; Yiin, S.J.; Shih, M.K.; Wu, M.J.; Chern, C.L. Isoobtusilactone A-induced apoptosis in human hepatoma Hep G2 cells is mediated via increased NADPH oxidase-derived reactive oxygen species (ROS) production and the mitochondria-associated apoptotic mechanisms (2007), Food Chem. Toxicol., 45, 1268-1276.
[Sheh 2007] Sheh, Y.L.; Hsu, C.; Chan, S.H.; Chan, J.Y. NADPH oxidase- and mitochondrion-derived superoxide at rostral ventrolateral medulla in endotoxin-induced cardiovascular depression (2007), Free Radic. Biol. Med., 42, 1610-1623.
[Deng 2007] Deng, S.; Kruger, A.; Kleschyov, A.L.; Kalinowski, L.; Daiber, A.; Wojnowski, L. Gp91phox-containing NAD(P)H oxidase increases superoxide formation by doxorubicin and NADPH (2007), Free Radic. Biol. Med., 42, 466-473.
[Liu 2007b] Liu, S.; Ma, X.; Gong, M.; Shi, L.; Lincoln, T.; Wang, S. Glucose down-regulation of cGMP-dependent protein kinase I expression in vascular smooth muscle cells involves NAD(P)H oxidase-derived reactive oxygen species (2007), Free Radic. Biol. Med., 42, 852-863.
[Stokes 2007] Stokes, K.Y.; Russell, J.M.; Jennings, M.H.; Alexander, J.S.; Granger, D.N. Platelet-associated NAD(P)H oxidase contributes to the thrombogenic phenotype induced by hypercholesterolemia (2007), Free Radic. Biol. Med., 43, 22-30.
[Coyoy 2008] Coyoy, A.; Valencia, A.; Guemez-Gamboa, A.; Moran, J. Role of NADPH oxidase in the apoptotic death of cultured cerebellar granule neurons (2008), Free Radic. Biol. Med., 45, 1056-1064.
[Riazi 2007] Riazi, S.; Madala-Halagappa, V.K.; Dantas, A.P.; Hu, X.; Ecelbarger, C.A. Sex differences in renal nitric oxide synthase, NAD(P)H oxidase, and blood pressure in obese Zucker rats (2007), Gend. Med., 4, 214-229.
[Wei 2007] Wei, Y.; Whaley-Connell, A.T.; Chen, K.; Habibi, J.; Uptergrove, G.M.; Clark, S.E.; Stump, C.S.; Ferrario, C.M.; Sowers, J.R. NADPH oxidase contributes to vascular inflammation, insulin resistance, and remodeling in the transgenic (mRen2) rat (2007), Hypertension, 50, 384-391.
[Datla 2007b] Datla, S.R.; Dusting, G.J.; Mori, T.A.; Taylor, C.J.; Croft, K.D.; Jiang, F. Induction of heme oxygenase-1 in vivo suppresses NADPH oxidase derived oxidative stress (2007), Hypertension, 50, 636-642.
[Cao 2007] Cao, X.; Dai, X.; Parker, L.M.; Kreulen, D.L. Differential regulation of NADPH oxidase in sympathetic and sensory ganglia in deoxycorticosterone acetate salt hypertension (2007), Hypertension, 50, 663-671.
[Jackson 2008] Jackson, E.K.; Gillespie, D.G.; Zhu, C.; Ren, J.; Zacharia, L.C.; Mi, Z. Alpha2-adrenoceptors enhance angiotensin II-induced renal vasoconstriction: role for NADPH oxidase and RhoA (2008), Hypertension, 51, 719-726.
[Wakisaka 2008] Wakisaka, Y.; Miller, J.D.; Chu, Y.; Baumbach, G.L.; Wilson, S.; Faraci, F.M.; Sigmund, C.D.; Heistad, D.D. Oxidative stress through activation of NAD(P)H oxidase in hypertensive mice with spontaneous intracranial hemorrhage (2008), J. Cereb. Blood Flow Metab., 28, 1175-1185.
[Fan 2007] Fan, J.; Li, Y.; Levy, R.M.; Fan, J.J.; Hackam, D.J.; Vodovotz, Y.; Yang, H.; Tracey, K.J.; Billiar, T.R.; Wilson, M.A. Hemorrhagic shock induces NAD(P)H oxidase activation in neutrophils: role of HMGB1-TLR4 signaling (2007), J. Immunol., 178, 6573-6580.
[Paul 2008] Paul, R.; Obermaier, B.; Van Ziffle, J.; Angele, B.; Pfister, H.W.; Lowell, C.A.; Koedel, U. Myeloid Src kinases regulate phagocytosis and oxidative burst in pneumococcal meningitis by activating NADPH oxidase (2008), J. Leukoc. Biol., 84, 1141-1150.
[Szoecs 2007] Szoecs, K.; Lassegue, B.; Wenzel, P.; Wendt, M.; Daiber, A.; Oelze, M.; Meinertz, T.; Muenzel, T.; Baldus, S. Increased superoxide production in nitrate tolerance is associated with NAD(P)H oxidase and aldehyde dehydrogenase 2 downregulation (2007), J. Mol. Cell. Cardiol., 42, 1111-1118.
[Qian 2007] Qian, L.; Xu, Z.; Zhang, W.; Wilson, B.; Hong, J.S.; Flood, P.M. Sinomenine, a natural dextrorotatory morphinan analog, is anti-inflammatory and neuroprotective through inhibition of microglial NADPH oxidase (2007), J. Neuroinflammation, 4, 23.
[Zhang 2008b] Zhang, D.; Hu, X.; Wei, S.; Liu, J.; Gao, H.; Qian, L.; Wilson, B.; Liu, G.; Hong, J. Squamosamide derivative FLZ protects dopaminergic neurons against inflammation-mediated neurodegeneration through the inhibition of NADPH oxidase activity (2008), J. Neuroinflammation, 5, 21.
[Park 2008] Park, K.W.; Jin, B.K. Thrombin-induced oxidative stress contributes to the death of hippocampal neurons: role of neuronal NADPH oxidase (2008), J. Neurosci. Res., 86, 1053-1063.
[Chiriac 2007] Chiriac, M.T.; Roesler, J.; Sindrilaru, A.; Scharffetter-Kochanek, K.; Zillikens, D.; Sitaru, C. NADPH oxidase is required for neutrophil-dependent autoantibody-induced tissue damage (2007), J. Pathol., 212, 56-65.
[Schaeppi 2008] Schaeppi, M.; Deffert, C.; Fiette, L.; Gavazzi, G.; Herrmann, F.; Belli, D.; Krause, K.H. Branched fungal beta-glucan causes hyperinflammation and necrosis in phagocyte NADPH oxidase-deficient mice (2008), J. Pathol., 214, 434-444.
[Li 2008b] Li, H.; Hortmann, M.; Daiber, A.; Oelze, M.; Ostad, M.A.; Schwarz, P.M.; Xu, H.; Xia, N.; Kleschyov, A.L.; Mang, C.; Warnholtz, A.; Muenzel, T.; Foerstermann, U. Cyclooxygenase 2-selective and nonselective nonsteroidal anti-inflammatory drugs induce oxidative stress by up-regulating vascular NADPH oxidases (2008), J. Pharmacol. Exp. Ther., 326, 745-753.
[Zhou 2008] Zhou, J.; Zhang, S.; Zhao, X.; Wei, T. Melatonin impairs NADPH oxidase assembly and decreases superoxide anion production in microglia exposed to amyloid-beta(1-42) (2008), J. Pineal Res., 45, 157-165.
[Hachisuka 2008] Hachisuka, H.; Dusting, G.J.; Abberton, K.M.; Morrison, W.A.; Jiang, F. Role of NADPH oxidase in tissue growth in a tissue engineering chamber in rats (2008), J. Tissue Eng. Regen. Med., 2, 430-435.
[Kim 2007] Kim, Y.S.; Morgan, M.J.; Choksi, S.; Liu, Z.G. TNF-induced activation of the Nox1 NADPH oxidase and its role in the induction of necrotic cell death (2007), Mol. Cell, 26, 675-687.
[Johnson 2007] Johnson, K.R.; Marden, C.C.; Ward-Bailey, P.; Gagnon, L.H.; Bronson, R.T.; Donahue, L.R. Congenital hypothyroidism, dwarfism, and hearing impairment caused by a missense mutation in the mouse dual oxidase 2 gene, Duox2 (2007), Mol. Endocrinol., 21, 1593-1602.
[Saito 2007] Saito, Y.; Geisen, P.; Uppal, A.; Hartnett, M.E. Inhibition of NAD(P)H oxidase reduces apoptosis and avascular retina in an animal model of retinopathy of prematurity (2007), Mol. Vis., 13, 840-853.
[Anantharam 2007] Anantharam, V.; Kaul, S.; Song, C.; Kanthasamy, A.; Kanthasamy, A.G. Pharmacological inhibition of neuronal NADPH oxidase protects against 1-methyl-4-phenylpyridinium (MPP+)-induced oxidative stress and apoptosis in mesencephalic dopaminergic neuronal cells (2007), Neurotoxicology, 28, 988-997.
[Kahles 2007] Kahles, T.; Luedike, P.; Endres, M.; Galla, H.J.; Steinmetz, H.; Busse, R.; Neumann-Haefelin, T.; Brandes, R.P. NADPH oxidase plays a central role in blood-brain barrier damage in experimental stroke (2007), Stroke, 38, 3000-3006.
[Shvedova 2008] Shvedova, A.A.; Kisin, E.R.; Murray, A.R.; Kommineni, C.; Castranova, V.; Fadeel, B.; Kagan, V.E. Increased accumulation of neutrophils and decreased fibrosis in the lung of NADPH oxidase-deficient C57BL/6 mice exposed to carbon nanotubes (2008), Toxicol. Appl. Pharmacol., 231, 235-240.
[Hwang 2007] Hwang, J.; Kleinhenz, D.J.; Rupnow, H.L.; Campbell, A.G.; Thule, P.M.; Sutliff, R.L.; Hart, C.M. The PPARgamma ligand, rosiglitazone, reduces vascular oxidative stress and NADPH oxidase expression in diabetic mice (2007), Vascul. Pharmacol., 46, 456-462.
[Chao 2010] Chao, H.H.; Chen, C.H.; Liu, J.C.; Lin, J.W.; Wong, K.L.; Cheng, T.H. L-Carnitine attenuates angiotensin II-induced proliferation of cardiac fibroblasts: role of NADPH oxidase inhibition and decreased sphingosine-1-phosphate generation (2010), J. Nutr. Biochem., 21, 580-588.
[Jensen 2009] Jensen, M.D.; Sheng, W.; Simonyi, A.; Johnson, G.S.; Sun, A.Y.; Sun, G.Y. Involvement of oxidative pathways in cytokine-induced secretory phospholipase A2-IIA in astrocytes (2009), Neurochem. Int., 55, 362-368.
[Arora 2010] Arora, S.; Vaishya, R.; Dabla, P.K.; Singh, B. NAD(P)H oxidases in coronary artery disease (2010), Adv. Clin. Chem., 50, 65-86.
[El-Benna 2010] El-Benna, J.; Dang, P.M.; Perianin, A. Peptide-based inhibitors of the phagocyte NADPH oxidase (2010), Biochem. Pharmacol., 80, 778-785.
[Pan 2009] Pan, Q.; Yang, X.H.; Cheng, Y.X. Angiotensin II stimulates MCP-1 production in rat glomerular endothelial cells via NAD(P)H oxidase-dependent nuclear factor-kappa B signaling (2009), Braz. J. Med. Biol. Res., 42, 531-536.
[Gao 2009] Gao, L.; Mann, G.E. Vascular NAD(P)H oxidase activation in diabetes: a double-edged sword in redox signalling (2009), Cardiovasc. Res., 82, 9-20.
[Ben Mkaddem 2010] Ben Mkaddem, S.; Pedruzzi, E.; Werts, C.; Coant, N.; Bens, M.; Cluzeaud, F.; Goujon, J.; Ogier-Denis, E.; Vandewalle, A. Heat shock protein gp96 and NAD(P)H oxidase 4 play key roles in Toll-like receptor 4-activated apoptosis during renal ischemia/reperfusion injury (2010), Cell Death Differ., 17, 1474-1485.
[Winiarska 2011] Winiarska, K.; Grabowski, M.; Rogacki, M.K. Inhibition of renal gluconeogenesis contributes to hypoglycaemic action of NADPH oxidase inhibitor, apocynin (2011), Chem. Biol. Interact., 189, 119-126.
[Wang 2010] Wang, S.; Zhang, M.; Liang, B.; Xu, J.; Xie, Z.; Liu, C.; Viollet, B.; Yan, D.; Zou, M.H. AMPKalpha2 deletion causes aberrant expression and activation of NAD(P)H oxidase and consequent endothelial dysfunction in vivo: role of 26S proteasomes (2010), Circ. Res., 106, 1117-1128.
[Morgan 2009] Morgan, D.; Rebelato, E.; Abdulkader, F.; Graciano, M.F.; Oliveira-Emilio, H.R.; Hirata, A.E.; Rocha, M.S.; Bordin, S.; Curi, R.; Carpinelli, A.R. Association of NAD(P)H oxidase with glucose-induced insulin secretion by pancreatic beta-cells (2009), Endocrinology, 150, 2197-2201.
[Feillet-Coudray 2009] Feillet-Coudray, C.; Sutra, T.; Fouret, G.; Ramos, J.; Wrutniak-Cabello, C.; Cabello, G.; Cristol, J.P.; Coudray, C. Oxidative stress in rats fed a high-fat high-sucrose diet and preventive effect of polyphenols: Involvement of mitochondrial and NAD(P)H oxidase systems (2009), Free Radic. Biol. Med., 46, 624-632.
[Zhang 2009b] Zhang, R.; Harding, P.; Garvin, J.L.; Juncos, R.; Peterson, E.; Juncos, L.A.; Liu, R. Isoforms and functions of NAD(P)H oxidase at the macula densa (2009), Hypertension, 53, 556-563.
[Bhandarkar 2009] Bhandarkar, S.S.; Jaconi, M.; Fried, L.E.; Bonner, M.Y.; Lefkove, B.; Govindarajan, B.; Perry, B.N.; Parhar, R.; Mackelfresh, J.; Sohn, A.; Stouffs, M.; Knaus, U.; Yancopoulos, G.; Reiss, Y.; Benest, A.V.; Augustin, H.G.; Arbiser, J.L. Fulvene-5 potently inhibits NADPH oxidase 4 and blocks the growth of endothelial tumors in mice (2009), J. Clin. Invest., 119, 2359-2365.
[Zhang 2009c] Zhang, Q.G.; Raz, L.; Wang, R.; Han, D.; De Sevilla, L.; Yang, F.; Vadlamudi, R.K.; Brann, D.W. Estrogen attenuates ischemic oxidative damage via an estrogen receptor alpha-mediated inhibition of NADPH oxidase activation (2009), J. Neurosci., 29, 13823-13836.
[Kleinschnitz 2010] Kleinschnitz, C.; Grund, H.; Wingler, K.; Armitage, M.E.; Jones, E.; Mittal, M.; Barit, D.; Schwarz, T.; Geis, C.; Kraft, P.; et al Post-stroke inhibition of induced NADPH oxidase type 4 prevents oxidative stress and neurodegeneration (2010), PLoS Biol., 8, e1000479.
[Gupte 2010] Gupte, S.; Labinskyy, N.; Gupte, R.; Csiszar, A.; Ungvari, Z.; Edwards, J.G. Role of NAD(P)H oxidase in superoxide generation and endothelial dysfunction in Goto-Kakizaki (GK) rats as a model of nonobese NIDDM (2010), PLoS ONE, 5, e11800.
[Polizio 2009] Polizio, A.H.; Balestrasse, K.B.; Gornalusse, G.G.; Gorzalczany, S.B.; Santa-Cruz, D.M.; Yannarelli, G.G.; Pena, C.; Tomaro, M.L. Losartan exerts renoprotection through NAD(P)H oxidase downregulation in a renovascular model of hypertension (2009), Regul. Pept., 156, 28-33.
[Gaete 2012] Gaete, P.S.; Lillo, M.A.; Ardiles, N.M.; Perez, F.R.; Figueroa, X.F. Ca2+-activated K+ channels of small and intermediate conductance control eNOS activation through NAD(P)H oxidase (2012), Free Radic. Biol. Med., 52, 860-870.
[Zhao 2013] Zhao, R.; Le, K.; Moghadasian, M.H.; Shen, G.X. Regulatory role of NADPH oxidase in glycated LDL-induced upregulation of plasminogen activator inhibitor-1 and heat shock factor-1 in mouse embryo fibroblasts and diabetic mice (2013), Free Radic. Biol. Med., 61C, 18-25.
[De Blasio 2017] De Blasio, M.J.; Ramalingam, A.; Cao, A.H.; Prakoso, D.; Ye, J.M.; Pickering, R.; Watson, A.M.D.; de Haan, J.B.; Kaye, D.M.; Ritchie, R.H. The superoxide dismutase mimetic tempol blunts diabetes-induced upregulation of NADPH oxidase and endoplasmic reticulum stress in a rat model of diabetic nephropathy (2017), Eur. J. Pharmacol., 807, 12-20 .
[Matsumoto 2014] Matsumoto, M.; Katsuyama, M.; Iwata, K.; Ibi, M.; Zhang, J.; Zhu, K.; Nauseef, W.M.; Yabe-Nishimura, C. Characterization of N-glycosylation sites on the extracellular domain of NOX1/NADPH oxidase (2014), Free Radic. Biol. Med., 68, 196-204 .
[Donko 2014] Donko, A.; Morand, S.; Korzeniowska, A.; Boudreau, H.E.; Zana, M.; Hunyady, L.; Geiszt, M.; Leto, T.L. Hypothyroidism-associated missense mutation impairs NADPH oxidase activity and intracellular trafficking of Duox2 (2014), Free Radic. Biol. Med., 73, 190-200 .
[Cooney 2014] Cooney, S.J.; Zhao, Y.; Byrnes, K.R. Characterization of the expression and inflammatory activity of NADPH oxidase after spinal cord injury (2014), Free Radic. Res., 48, 929-939 .
[Bermudez 2016] Bermudez, S.; Khayrullina, G.; Zhao, Y.; Byrnes, K.R. NADPH oxidase isoform expression is temporally regulated and may contribute to microglial/macrophage polarization after spinal cord injury (2016), Mol. Cell. Neurosci., 77, 53-64 .
[Al-Harbi 2017] Al-Harbi, N.O.; Nadeem, A.; Ansari, M.A.; Al-Harbi, M.M.; Alotaibi, M.R.; AlSaad, A.M.; Ahmad, S.F. Psoriasis-like inflammation leads to renal dysfunction via upregulation of NADPH oxidases and inducible nitric oxide synthase (2017), Int. Immunopharmacol., 46, 1-8 .